Reactions with no subsystem in Mycobacterium tuberculosis H37Rv
Subsystem of iNJ661, a genome-scale metabolic model of Mycobacterium tuberculosis H37Rv. It holds 1 reaction.

- Citrate => Acetate + Oxaloacetate in the cytosol. Citrate lyase (EC 4.1.3.6), no gene assigned. Closed in the default model.